CTP biosynthesis via de novo pathway in Sphingopyxis alaskensis (strain DSM 13593 / LMG 18877 / RB2256) (Sphingomonas alaskensis)

Class: Pyrimidine metabolism

Sub-pathway: UDP from UMP (UMPK route)
Step 1 of 1: Uridylate kinase, gene pyrH (Sala_1958), UniProt Q1GRQ2, EC 2.7.4.22
  UMP + ATP = UDP + ADP [RHEA:24400]
  Regulation: Inhibited by UTP.
  Location: Cytoplasm
  Function: Catalyzes the reversible phosphorylation of UMP to UDP.
  Evidence for the pathway: by sequence model

Sub-pathway: CTP from UDP
Step 2 of 2: CTP synthase, gene pyrG (Sala_1170), UniProt Q1GTY6, EC 6.3.4.2
  UTP + L-glutamine + ATP + H2O = CTP + L-glutamate + ADP + phosphate + 2 H(+) [RHEA:26426]
  L-glutamine + H2O = L-glutamate + NH4(+) [RHEA:15889]
  UTP + NH4(+) + ATP = CTP + ADP + phosphate + 2 H(+) [RHEA:16597]
  Regulation: Allosterically activated by GTP, when glutamine is the substrate; GTP has no effect on the reaction when ammonia is the substrate. The allosteric effector GTP functions by stabilizing the protein conformation that binds the tetrahedral intermediate(s) formed during glutamine hydrolysis. Inhibited by the product CTP, via allosteric rather than competitive inhibition.
  Function: Catalyzes the ATP-dependent amination of UTP to CTP with either L-glutamine or ammonia as the source of nitrogen. Regulates intracellular CTP levels through interactions with the four ribonucleotide triphosphates.
  Evidence for the pathway: by sequence model
